PpGpp biosynthesis in Escherichia coli O81 (strain ED1a)

Class: Purine metabolism

Sub-pathway: ppGpp from GTP
Step 2 of 2: Guanosine-5'-triphosphate,3'-diphosphate pyrophosphatase, gene gppA (ECED1_4463), UniProt B7N272, EC 3.6.1.40
  guanosine 3'-diphosphate 5'-triphosphate + H2O = guanosine 3',5'-bis(diphosphate) + phosphate + H(+) [RHEA:13073]
  Evidence for the pathway: by sequence model
